Reaction: PMF (MNXM01) [side 1] + Sugar (MNXM3094) [side 1] = PMF (MNXM01) [side 2] + Sugar (MNXM3094) [side 2]
Mass and charge balanced. Transport between compartments.
Compounds:
- PMF (MNXM01; mnx:PMF), H, charge 1, SMILES [H+]
- Sugar (MNXM3094; keggC:C11477)

The same reaction in each source database:
- ModelSEED: H+ [outside] + Sugar [outside] = H+ [inside] + Sugar [inside]

Names: TRANS-RXNAVI-26524.ce

Source identifiers: ModelSEED rxn29532
MetaNetX MNXR178822
